Relations of Homo sapiens B4GALT3 in HumanCyc, through Pathway Commons
The pairs below are inferred automatically from reactions and complexes. Any citations are for those, not for the pair itself.

B4GALT3 catalyses a step that follows the step catalysed by GALT [PMID 9405390]; HEXA [PMID 9405390]; HEXB [PMID 9405390]; NAGLU [PMID 9405390]; OGA [PMID 9405390, 11788610].
B4GALT3 catalyses a step that precedes the step catalysed by NME1 [PMID 9405390, 9924799]; NME2 [PMID 9405390, 9924799]; NME2P1 [PMID 9405390]; NME3 [PMID 9405390]; NME4 [PMID 9098850, 9405390]; NME5 [PMID 9405390]; NME6 [PMID 9405390]; NME7 [PMID 9405390]; RRM1 [PMID 9405390, 16376858]; RRM2 [PMID 9405390, 16376858]; RRM2B [PMID 9405390].
B4GALT3 controls consumption of N-acetyl-D-glucosamine [PMID 9405390].
B4GALT3 controls production of beta-D-Galp-(1->4)-D-GlcpNAc [PMID 9405390].